L-arginine biosynthesis in Trichoderma virens (Gliocladium virens) (Hypocrea virens)

Class: Amino-acid biosynthesis

Sub-pathway: carbamoyl phosphate from bicarbonate
Step 1 of 1: Carbamoyl phosphate synthase arginine-specific small chain, gene cpa1, UniProt P87183, EC 6.3.5.5
  hydrogencarbonate + L-glutamine + 2 ATP + H2O = carbamoyl phosphate + L-glutamate + 2 ADP + phosphate + 2 H(+) [RHEA:18633]
  L-glutamine + H2O = L-glutamate + NH4(+) [RHEA:15889]
  Location: Mitochondrion matrix
  Evidence for the pathway: by similarity
